Organism: Botrytis cinerea (strain B05.10) (Noble rot fungus) (Botryotinia fuckeliana)

Member: Cytochrome P450 monooxygenase aba1, gene aba1, UniProt A0A384JQG4, EC 1.-.-.-
  Cofactors: heme
  Function: Cytochrome P450 monooxygenase; part of the gene cluster that mediates the biosynthesis of abscisic acid (ABA), a phytohormone that acts antagonistically toward salicylic acid (SA), jasmonic acid (JA) and ethylene (ETH) signaling, to impede plant defense responses (PubMed:15240257, PubMed:16820452). The first step of the pathway catalyzes the reaction from farnesyl diphosphate to alpha-ionylideneethane performed by the alpha-ionylideneethane synthase aba3 via a three-step reaction mechanism involving 2 neutral intermediates, beta-farnesene and allofarnesene (PubMed:30226766). The cytochrome P450 monooxygenase aba1 might then be involved in the conversion of alpha-ionylideneethane to alpha-ionylideneacetic acid (Probable). Alpha-ionylideneacetic acid is further converted to abscisic acid in 2 steps involving the cytochrome P450 monooxygenase aba2 and the short-chain dehydrogenase/reductase aba4, via the intermediates 1'-deoxy-ABA or 1',4'-trans-diol-ABA, depending on the order of action of these 2 enzymes (Probable). Aba2 is responsible for the hydroxylation of carbon atom C-1' and aba4 might be involved in the oxidation of the C-4' carbon atom (PubMed:16820452).
  Evidence for the pathway: experimental (PMID:15240257)
Member: Cytochrome P450 monooxygenase aba2, gene aba2, UniProt A0A384JQH2, EC 1.-.-.-
  Cofactors: heme
  Location: Membrane; Single-pass membrane protein
  Function: Cytochrome P450 monooxygenase; part of the gene cluster that mediates the biosynthesis of abscisic acid (ABA), a phytohormone that acts antagonistically toward salicylic acid (SA), jasmonic acid (JA) and ethylene (ETH) signaling, to impede plant defense responses (PubMed:15240257, PubMed:16820452). The first step of the pathway catalyzes the reaction from farnesyl diphosphate to alpha-ionylideneethane performed by the alpha-ionylideneethane synthase aba3 via a three-step reaction mechanism involving 2 neutral intermediates, beta-farnesene and allofarnesene (PubMed:30226766). The cytochrome P450 monooxygenase aba1 might then be involved in the conversion of alpha-ionylideneethane to alpha-ionylideneacetic acid (Probable). Alpha-ionylideneacetic acid is further converted to abscisic acid in 2 steps involving the cytochrome P450 monooxygenase aba2 and the short-chain dehydrogenase/reductase aba4, via the intermediates 1'-deoxy-ABA or 1',4'-trans-diol-ABA, depending on the order of action of these 2 enzymes (Probable). Aba2 is responsible for the hydroxylation of carbon atom C-1' and aba4 might be involved in the oxidation of the C-4' carbon atom (PubMed:16820452).
  Evidence for the pathway: experimental (PMID:16820452)
Member: Alpha-ionylideneethane synthase aba3, gene aba3, UniProt A0A384JQC9, EC 4.2.3.-, 4.2.3.47
  (2E,6E)-farnesyl diphosphate => (2Z,4E)-alpha-ionylideneethane + diphosphate [RHEA:85707] PMID:30226766, PMID:39747870
  (2E,6E)-farnesyl diphosphate => (E)-beta-farnesene + diphosphate [RHEA:27425] PMID:30226766, PMID:39747870
  (E)-beta-farnesene => (2Z,4E,6E)-allofarnesene [RHEA:85711] PMID:30226766, PMID:39747870
  (2Z,4E,6E)-allofarnesene => (2Z,4E)-alpha-ionylideneethane [RHEA:85715] PMID:30226766, PMID:39747870
  Cofactors: Mg(2+), Zn(2+)
  Function: Alpha-ionylideneethane synthase; part of the gene cluster that mediates the biosynthesis of abscisic acid (ABA), a phytohormone that acts antagonistically toward salicylic acid (SA), jasmonic acid (JA) and ethylene (ETH) signaling, to impede plant defense responses (PubMed:15240257, PubMed:16820452). The first step of the pathway catalyzes the reaction from farnesyl diphosphate to alpha-ionylideneethane performed by the alpha-ionylideneethane synthase aba3 via a three-step reaction mechanism involving 2 neutral intermediates, beta-farnesene and allofarnesene (PubMed:30226766, PubMed:39747870). The cytochrome P450 monooxygenase aba1 might then be involved in the conversion of alpha-ionylideneethane to alpha-ionylideneacetic acid. Alpha-ionylideneacetic acid is further converted to abscisic acid in 2 steps involving the cytochrome P450 monooxygenase aba2 and the short-chain dehydrogenase/reductase aba4, via the intermediates 1'-deoxy-ABA or 1',4'-trans-diol-ABA, depending on the order of action of these 2 enzymes. Aba2 is responsible for the hydroxylation of carbon atom C-1' and aba4 might be involved in the oxidation of the C-4' carbon atom (Probable).
  Evidence for the pathway: experimental (PMID:16820452)
Member: Short-chain dehydrogenase/reductase aba4, gene aba4, UniProt A0A384JQF5, EC 1.1.1.-
  Function: Short-chain dehydrogenase/reductase; part of the gene cluster that mediates the biosynthesis of abscisic acid (ABA), a phytohormone that acts antagonistically toward salicylic acid (SA), jasmonic acid (JA) and ethylene (ETH) signaling, to impede plant defense responses (PubMed:15240257, PubMed:16820452). The first step of the pathway catalyzes the reaction from farnesyl diphosphate to alpha-ionylideneethane performed by the alpha-ionylideneethane synthase aba3 via a three-step reaction mechanism involving 2 neutral intermediates, beta-farnesene and allofarnesene (PubMed:30226766). The cytochrome P450 monooxygenase aba1 might then be involved in the conversion of alpha-ionylideneethane to alpha-ionylideneacetic acid (Probable). Alpha-ionylideneacetic acid is further converted to abscisic acid in 2 steps involving the cytochrome P450 monooxygenase aba2 and the short-chain dehydrogenase/reductase aba4, via the intermediates 1'-deoxy-ABA or 1',4'-trans-diol-ABA, depending on the order of action of these 2 enzymes (Probable). Aba2 is responsible for the hydroxylation of carbon atom C-1' and aba4 might be involved in the oxidation of the C-4' carbon atom (PubMed:16820452).
  Evidence for the pathway: experimental (PMID:16820452)

Pathway: Hormone biosynthesis in Botrytis cinerea (strain B05.10) (Noble rot fungus) (Botryotinia fuckeliana).
